# GlcC regulon

Organism: Bordetella bronchiseptica RB50
Source: RegPrecise 3
Regulator type: Transcription factor
Size: 2 genes in 2 operons
Method: comparative genomics reconstruction; positions are relative to the first gene's start codon

Regulated operons:
Operon glcB
  Sites: ACTGGTATGACCACG at -233 (score 5.3); ACTGGTATGACCAGT at -124 (score 5.6)
  glcB (BB0095): Malate synthase G (EC 2.3.3.9)
Operon glcC
  Sites: ACTGGTCATACCAGT at -134 (score 5.6); CGTGGTCATACCAGT at -25 (score 5.3)
  glcC (BB0096): Glycolate utilization operon transcriptional activator GlcC

Biological process: Glycolate utilization
Effector: Glycolate
Regulator family: GntR/Others
Regulator locus tag: BB0096
Regulog: GlcC - Alcaligenaceae
